MNXR130765: reaction in the MetaNetX namespace

Reaction: Ser-Glu-Pro-Pro-NH2 + Succinyl-Arg-Arg-Nle-Ile-Lys-Ala- = Succinyl-Arg-Arg-Nle-Ile-Lys-Ala-Ser-Glu-Pro-Pro-NH2 + H2O
Not balanced or not checked.
Compounds:
- Ser-Glu-Pro-Pro-NH2 (MNXM163576; sabiorkM:26943)
- Succinyl-Arg-Arg-Nle-Ile-Lys-Ala- (MNXM169153; sabiorkM:26948)
- Succinyl-Arg-Arg-Nle-Ile-Lys-Ala-Ser-Glu-Pro-Pro-NH2 (MNXM169154; sabiorkM:26949)
- H2O (WATER; mnx:WATER), H2O, charge 0, SMILES [H]O[H]
EC numbers: 3.4.21

The same reaction in each source database:
- SABIO-RK 11751: H2O + Succinyl-Arg-Arg-Nle-Ile-Lys-Ala-Ser-Glu-Pro-Pro-NH2 = Ser-Glu-Pro-Pro-NH2 + Succinyl-Arg-Arg-Nle-Ile-Lys-Ala-
